phosphatidylcholine biosynthesis IV (MetaCyc pathway)

5 reactions in ModelSEED biochemistry, ordered through shared intermediates.

1. S-Adenosyl-L-methionine + Phosphoethanolamine <=> S-Adenosyl-homocysteine + H+ + N-Methylethanolamine phosphate
  S-Adenosyl-L-methionine:ethanolamine-phosphate N-methyltransferase, rxn01478; EC 2.1.1.103
2. S-Adenosyl-L-methionine + N-Methylethanolamine phosphate <=> S-Adenosyl-homocysteine + H+ + Phosphodimethylethanolamine
  S-Adenosyl-L-methionine:methylethanolamine phosphate N-methyltransferase, rxn04681; EC 2.1.1.103
3. CTP + H+ + Phosphodimethylethanolamine <=> PPi + CDP-N-dimethylethanolamine
  RXN4FS-3.c, rxn26772; EC 2.7.7.-; dG'0 -3.0 +/- 0.5 kcal/mol (eQuilibrator)
4. 1,2-Diacyl-sn-glycerol + CDP-N-dimethylethanolamine <=> CMP + H+ + CPD-160
  RXN4FS-4.c, rxn26773; EC 2.7.8.-
5. S-Adenosyl-L-methionine + CPD-160 <=> S-Adenosyl-homocysteine + H+ + Lecithin
  phosphatidyl-N-dimethylethanolamine N-methyltransferase, rxn26762; EC 2.1.1.71

Classes: Phosphatidylcholine Biosynthesis; Phospholipid Biosynthesis; Fatty Acid and Lipid Biosynthesis

Contained in: superpathway of phosphatidylcholine biosynthesis; superpathway of phospholipid biosynthesis II (plants)